Relations of Homo sapiens RAMP2 in Comparative Toxicogenomics Database, through Pathway Commons
This database curates links between chemicals and genes. Its gene-to-gene pairs are inferred by rule, often only because both genes are linked to the same chemical, so the cited papers may not show a direct effect.

RAMP2 has its expression controlled by TGFB1 [PMID 30165855].
RAMP2 is affected by 17beta-estradiol [PMID 30165855]; 3-Nitrobenzanthrone [PMID 34036453]; 5-aza-2'-deoxycytidine [PMID 17671114]; Arsenic Trioxide [PMID 20458559]; N-methyl-4-phenylpyridinium [PMID 24810058]; Resveratrol [PMID 23557933]; acrylamide [PMID 32763439]; all-trans-retinoic acid [PMID 16604517, 20488242, 33167477]; birabresib [PMID 35486664]; bis(2-ethylhexyl) phthalate [PMID 31163220]; bisphenol A [PMID 27685785, 37894381]; cobalt dichloride [PMID 11754965, 24386269]; copper(II) sulfate [PMID 19549813]; desferrioxamine B [PMID 11754965]; dioxygen [PMID 11754965, 24205000]; doxorubicin [PMID 29803840]; endocannabinoid [PMID 30102254]; ethylparaben [PMID 37690743]; lead(0) [PMID 28903495]; methotrexate [PMID 17400583]; sodium arsenite [PMID 17879257, 29361514]; sunitinib [PMID 31533062]; tris(2-butoxyethyl) phosphate [PMID 29024780]; urethane [PMID 28818685].
RAMP2 is in a complex with CALCA.